A KEGG ortholog group

Functional classification:
  KEGG Orthology (KO) > Brite Hierarchies > Protein families: signaling and cellular processes > Cilium and associated proteins
  Cilium and associated proteins > Motile cilia and associated proteins > Sperm associated proteins

The ortholog described above: calcium-binding and spermatid-specific protein 1
KEGG ortholog K25645
Symbol: CABS1

Genes in model organisms:
  Homo sapiens (human): CABS1
  Mus musculus (house mouse): Cabs1
  Rattus norvegicus (rat): Cabs1

References:
  Zhang X et al. Cabs1 Maintains Structural Integrity of Mouse Sperm Flagella during Epididymal Transit of Sperm. Int J Mol Sci 22:E652 (2021) PMID:33440775
